GSY2 (SGD:S000004248)
GO-CAM causal activity model. Organism: Saccharomyces cerevisiae S288C.

Annotated activities:
- GSY2 has alpha-1,4-glucan glucosyltransferase (UDP-glucose donor) activity [direct assay: PMID 21835915]
- GSY2 has glycogen binding [direct assay: PMID 38832010]
- GSY2 acts in glycogen biosynthetic process [mutant phenotype: PMID 1908457]
Other statements:
- GSY2 (located in cytoplasm) [high throughput direct assay: PMID 14562095]
- GSY2 (located in nucleus) [high throughput direct assay: PMID 22842922]
- alpha-1,4-glucan glucosyltransferase (UDP-glucose donor) activity